One subsystem of iEC1364_W, a genome-scale metabolic model of Escherichia coli W: 54 reactions and 99 genes.
The model file names no subsystems; reactions are grouped by the subsystem or pathway that their identifiers have in BiGG, VMH, KEGG or MetaCyc, so a group may be only a fragment of its pathway.

1. ATP synthase (four protons for one ATP) (periplasm), EC 3.6.3.14
   ADP [cytosol] + 4 H+ [periplasm] + Phosphate [cytosol] ⇌ ATP [cytosol] + H2O [cytosol] + 3 H+ [cytosol]
   Genes: ((atpF [ECW_m4039] and atpE [ECW_m4040] and atpB [ECW_m4041]) and (atpC [ECW_m4034] and atpD [ECW_m4035] and atpG [ECW_m4036] and atpA [ECW_m4037] and atpH [ECW_m4038]) and atpI [ECW_m4042]) or ((atpF [ECW_m4039] and atpE [ECW_m4040] and atpB [ECW_m4041]) and (atpC [ECW_m4034] and atpD [ECW_m4035] and atpG [ECW_m4036] and atpA [ECW_m4037] and atpH [ECW_m4038]))

2. Cytochrome oxidase bd (ubiquinol-8: 2 protons) (periplasm)
   2 H+ [cytosol] + 0.5 O2 [cytosol] + Ubiquinol-8 [cytosol] → H2O [cytosol] + 2 H+ [periplasm] + Ubiquinone-8 [cytosol]
   Genes: (appC [ECW_m1088] and appB [ECW_m1089]) or (cydA [ECW_m0787] and cydB [ECW_m0788])

3. Cytochrome oxidase bo3 (ubiquinol-8: 4 protons) (periplasm)
   4 H+ [cytosol] + 0.5 O2 [cytosol] + Ubiquinol-8 [cytosol] → H2O [cytosol] + 4 H+ [periplasm] + Ubiquinone-8 [cytosol]
   Genes: cyoD [ECW_m0501] and cyoC [ECW_m0502] and cyoB [ECW_m0503] and cyoA [ECW_m0504]

4. Gamma-butyrobetainyl-CoA: carnitine CoA transferase, EC 2.8.3.21
   Gamma-butyrobetainyl-CoA + L-Carnitine ⇌ L-Carnitinyl-CoA + Gamma-butyrobetaine  (cytosol)
   Genes: caiB [ECW_m0038]

5. Carnitine-CoA racemase, EC 5.1.1
   L-Carnitinyl-CoA ⇌ D-carnitinyl-CoA  (cytosol)
   Genes: caiD [ECW_m0036]

6. Crotonobetainyl-CoA: carnitine CoA transferase, EC 2.8.3.21
   L-Carnitine + Crotonobetainyl-CoA ⇌ L-Carnitinyl-CoA + Crotonobetaine  (cytosol)
   Genes: caiB [ECW_m0038]

7. Carnityl-CoA dehydratse, EC 4.2.1.149
   L-Carnitinyl-CoA ⇌ Crotonobetainyl-CoA + H2O  (cytosol)
   Genes: caiD [ECW_m0036]

8. Crotonobetaine-CoA Ligase
   ATP + Coenzyme A + Crotonobetaine → ADP + Crotonobetainyl-CoA + Phosphate  (cytosol)
   Genes: caiC [ECW_m0037]

9. Carnitine-CoA Ligase
   ATP + Coenzyme A + L-Carnitine → ADP + L-Carnitinyl-CoA + Phosphate  (cytosol)
   Genes: caiC [ECW_m0037]

10. D-Carnitine-CoA Ligase
   ATP + Coenzyme A + D-Carnitine → ADP + D-carnitinyl-CoA + Phosphate  (cytosol)
   Genes: caiC [ECW_m0037]

11. Formate dehydrogenase (quinone-8) (periplasm)
   Formate [periplasm] + 2 H+ [cytosol] + Ubiquinone-8 [cytosol] → CO2 [periplasm] + H+ [periplasm] + Ubiquinol-8 [cytosol]
   Genes: (fdoI [ECW_m4201] and fdoH [ECW_m4202] and fdoG [ECW_m4203]) or (fdnG [ECW_m1602] and fdnH [ECW_m1603] and fdnI [ECW_m1604])

12. Glycerol-3-phosphate dehydrogenase (ubiquinone-8)
   Glycerol 3-phosphate + Ubiquinone-8 → Dihydroxyacetone phosphate + Ubiquinol-8  (cytosol)
   Genes: (glpA [ECW_m2435] and glpB [ECW_m2436] and glpC [ECW_m2437]) or glpD [ECW_m3683]

13. Glucose dehydrogenase (ubiquinone-8 as acceptor) (periplasm)
   D-Glucose [periplasm] + H2O [periplasm] + Ubiquinone-8 [cytosol] → D-Gluconate [periplasm] + H+ [periplasm] + Ubiquinol-8 [cytosol]
   Genes: gcd [ECW_m0121] or yliI [ECW_m0895]

14. Hydrogenase (ubiquinone-8: 2 protons) (periplasm)
   Hydrogen [cytosol] + 2 H+ [cytosol] + Ubiquinone-8 [cytosol] → 2 H+ [periplasm] + Ubiquinol-8 [cytosol]
   Genes: (hyaA [ECW_m1082] and hyaB [ECW_m1083] and hyaC [ECW_m1084]) or (hybC [ECW_m3268] and hybB [ECW_m3269] and hybA [ECW_m3270] and hybO [ECW_m3271]) or (hycG [ECW_m2920] and hycF [ECW_m2921] and hycE [ECW_m2922] and hycD [ECW_m2923] and hycC [ECW_m2924] and hycB [ECW_m2925])

15. L-Lactate dehydrogenase (ubiquinone), EC 1.1.2.3
   L-Lactate + Ubiquinone-8 → Pyruvate + Ubiquinol-8  (cytosol)
   Genes: lldD [ECW_m3884] or (ykgE [ECW_m0381] and ykgF [ECW_m0382] and ykgG [ECW_m0383])

16. Pyruvate oxidase
   H2O + Pyruvate + Ubiquinone-8 → Acetate + CO2 + Ubiquinol-8  (cytosol)
   Genes: poxB [ECW_m0980]

17. D-lactate dehydrogenase
   D-Lactate + Ubiquinone-8 → Pyruvate + Ubiquinol-8  (cytosol)
   Genes: dld [ECW_m2335]

18. NADH dehydrogenase (ubiquinone-8 & 3 protons) (periplasm), EC 1.6.5.3
   4 H+ [cytosol] + Nicotinamide adenine dinucleotide - reduced [cytosol] + Ubiquinone-8 [cytosol] → 3 H+ [periplasm] + Nicotinamide adenine dinucleotide [cytosol] + Ubiquinol-8 [cytosol]
   Genes: nuoN [ECW_m2464] and nuoM [ECW_m2465] and nuoL [ECW_m2466] and nuoK [ECW_m2467] and nuoJ [ECW_m2468] and nuoI [ECW_m2469] and nuoH [ECW_m2470] and nuoG [ECW_m2471] and nuoF [ECW_m2472] and nuoE [ECW_m2473] and nuoC [ECW_m2474] and nuoB [ECW_m2475] and nuoA [ECW_m2476]

19. NADH dehydrogenase (ubiquinone-8 )
   H+ + Nicotinamide adenine dinucleotide - reduced + Ubiquinone-8 → Nicotinamide adenine dinucleotide + Ubiquinol-8  (cytosol)
   Genes: ndh [ECW_m1217]

20. NADPH Quinone Reductase (Ubiquinone-8)
   H+ + Nicotinamide adenine dinucleotide phosphate - reduced + Ubiquinone-8 → Nicotinamide adenine dinucleotide phosphate + Ubiquinol-8  (cytosol)
   Genes: mdaB [ECW_m3294]

21. NAD transhydrogenase, EC 1.6.1.3, 1.6.1.2, 1.6.1.1
   Nicotinamide adenine dinucleotide + Nicotinamide adenine dinucleotide phosphate - reduced → Nicotinamide adenine dinucleotide - reduced + Nicotinamide adenine dinucleotide phosphate  (cytosol)
   Genes: sthA [ECW_m4319] or (pntB [ECW_m1767] and pntA [ECW_m1768])

22. Nitrate reductase (Ubiquinol-8) (periplasm)
   2 H+ [cytosol] + Nitrate [cytosol] + Ubiquinol-8 [cytosol] → H2O [cytosol] + 2 H+ [periplasm] + Nitrite [cytosol] + Ubiquinone-8 [cytosol]
   Genes: (narV [ECW_m1593] and narW [ECW_m1594] and narY [ECW_m1595] and narZ [ECW_m1596]) or (narG [ECW_m1317] and narH [ECW_m1318] and narJ [ECW_m1319] and narI [ECW_m1320])

23. Nitrite Reductase (NADH), EC 1.7.1.4, 1.7.1.15
   5 H+ + 3 Nicotinamide adenine dinucleotide - reduced + Nitrite → 2 H2O + 3 Nicotinamide adenine dinucleotide + Ammonium  (cytosol)
   Genes: nirB [ECW_m3621] and nirD [ECW_m3622]

24. Polyphosphate kinase
   ATP + Diphosphate ⇌ ADP + Inorganic triphosphate  (cytosol)
   Genes: ppk [ECW_m2724]

25. Polyphosphate kinase
   ATP + Phosphate ⇌ ADP + Diphosphate  (cytosol)
   Genes: ppk [ECW_m2724]

26. Quinol monooxygenase (Ubiquinol-8)
   2 O2 + Ubiquinol-8 → 2 H+ + 2 Superoxide anion + Ubiquinone-8  (cytosol)
   Genes: ygiN [ECW_m3295]

27. NAD(P) transhydrogenase (periplasm), EC 1.6.1.1
   2 H+ [periplasm] + Nicotinamide adenine dinucleotide - reduced [cytosol] + Nicotinamide adenine dinucleotide phosphate [cytosol] → 2 H+ [cytosol] + Nicotinamide adenine dinucleotide [cytosol] + Nicotinamide adenine dinucleotide phosphate - reduced [cytosol]
   Genes: pntB [ECW_m1767] and pntA [ECW_m1768]

28. Succinate dehydrogenase (irreversible)
   Ubiquinone-8 + Succinate → Fumarate + Ubiquinol-8  (cytosol)
   Genes: sdhC [ECW_m0776] and sdhD [ECW_m0777] and sdhA [ECW_m0778] and sdhB [ECW_m0779]

29. Thioredoxin reductase (NADPH), EC 1.8.1.9, 1.6.4.5
   H+ + Nicotinamide adenine dinucleotide phosphate - reduced + Oxidized thioredoxin → Nicotinamide adenine dinucleotide phosphate + Reduced thioredoxin  (cytosol)
   Genes: (trxA [ECW_m4079] and trxB [ECW_m0998]) or (trxB [ECW_m0998] and trxC [ECW_m2811])

30. L-Lactate dehydrogenase (ubiquinone), EC 1.1.2.3
   L-Lactate + Ubiquinone-8 → Pyruvate + Ubiquinol-8  (cytosol)
   Genes: lldD [ECW_m3884]

31. Cytochrome oxidase bd (menaquinol-8: 2 protons) (periplasm)
   2 H+ [cytosol] + Menaquinol 8 [cytosol] + 0.5 O2 [cytosol] → H2O [cytosol] + 2 H+ [periplasm] + Menaquinone 8 [cytosol]
   Genes: appC [ECW_m1088] and appB [ECW_m1089]

32. Formate Dehydrogenase (menaquinone-8) (periplasm)
   Formate [periplasm] + 2 H+ [cytosol] + Menaquinone 8 [cytosol] → CO2 [periplasm] + H+ [periplasm] + Menaquinol 8 [cytosol]
   Genes: (fdnG [ECW_m1602] and fdnH [ECW_m1603] and fdnI [ECW_m1604]) or (fdoI [ECW_m4201] and fdoH [ECW_m4202] and fdoG [ECW_m4203])

33. Dimethyl sulfoxide reductase (Menaquinol 8)
   Dimethyl sulfoxide + Menaquinol 8 → Dimethyl sulfide + H2O + Menaquinone 8  (cytosol)
   Genes: (ynfE [ECW_m1752] and ynfF [ECW_m1753] and ynfG [ECW_m1754] and ynfH [ECW_m1755]) or (dmsA [ECW_m1004] and dmsB [ECW_m1005] and dmsC [ECW_m1006])

34. Glycerol-3-phosphate dehydrogenase (menaquinone-8)
   Glycerol 3-phosphate + Menaquinone 8 → Dihydroxyacetone phosphate + Menaquinol 8  (cytosol)
   Genes: glpA [ECW_m2435] and glpB [ECW_m2436] and glpC [ECW_m2437]

35. Dimethyl sulfoxide reductase (Menaquinol 8) (periplasm)
   Dimethyl sulfoxide [periplasm] + Menaquinol 8 [cytosol] → Dimethyl sulfide [periplasm] + H2O [periplasm] + Menaquinone 8 [cytosol]
   Genes: torZ [ECW_m2048] and torY [ECW_m2049]

36. Hydrogenase (menaquinone8: 2 protons) (periplasm)
   Hydrogen [cytosol] + 2 H+ [cytosol] + Menaquinone 8 [cytosol] → 2 H+ [periplasm] + Menaquinol 8 [cytosol]
   Genes: (hyaA [ECW_m1082] and hyaB [ECW_m1083] and hyaC [ECW_m1084]) or (hybC [ECW_m3268] and hybB [ECW_m3269] and hybA [ECW_m3270] and hybO [ECW_m3271])

37. Nitrate reductase (Menaquinol-8) (periplasm)
   2 H+ [cytosol] + Menaquinol 8 [cytosol] + Nitrate [cytosol] → H2O [cytosol] + 2 H+ [periplasm] + Menaquinone 8 [cytosol] + Nitrite [cytosol]
   Genes: (narV [ECW_m1593] and narW [ECW_m1594] and narY [ECW_m1595] and narZ [ECW_m1596]) or (narG [ECW_m1317] and narH [ECW_m1318] and narJ [ECW_m1319] and narI [ECW_m1320])

38. L-Lactate dehydrogenase (menaquinone), EC 1.1.2.3
   L-Lactate + Menaquinone 8 → Menaquinol 8 + Pyruvate  (cytosol)
   Genes: lldD [ECW_m3884] or (ykgE [ECW_m0381] and ykgF [ECW_m0382] and ykgG [ECW_m0383])

39. Quinol monooxygenase (menaquinol 8)
   Menaquinol 8 + 2 O2 → 2 H+ + Menaquinone 8 + 2 Superoxide anion  (cytosol)
   Genes: ygiN [ECW_m3295]

40. NADH dehydrogenase (menaquinone-8 & 0 protons)
   H+ + Menaquinone 8 + Nicotinamide adenine dinucleotide - reduced → Menaquinol 8 + Nicotinamide adenine dinucleotide  (cytosol)
   Genes: ndh [ECW_m1217]

41. Trimethylamine N-oxide reductase (menaquinol 8)
   H+ + Menaquinol 8 + Trimethylamine N-oxide → H2O + Menaquinone 8 + Trimethylamine  (cytosol)
   Genes: (dmsA [ECW_m1004] and dmsB [ECW_m1005] and dmsC [ECW_m1006]) or (ynfE [ECW_m1752] and ynfF [ECW_m1753] and ynfG [ECW_m1754] and ynfH [ECW_m1755])

42. NADH dehydrogenase (menaquinone-8 & 3 protons) (periplasm), EC 1.6.5.3
   4 H+ [cytosol] + Menaquinone 8 [cytosol] + Nicotinamide adenine dinucleotide - reduced [cytosol] → 3 H+ [periplasm] + Menaquinol 8 [cytosol] + Nicotinamide adenine dinucleotide [cytosol]
   Genes: nuoN [ECW_m2464] and nuoM [ECW_m2465] and nuoL [ECW_m2466] and nuoK [ECW_m2467] and nuoJ [ECW_m2468] and nuoI [ECW_m2469] and nuoH [ECW_m2470] and nuoG [ECW_m2471] and nuoF [ECW_m2472] and nuoE [ECW_m2473] and nuoC [ECW_m2474] and nuoB [ECW_m2475] and nuoA [ECW_m2476]

43. Trimethylamine N-oxide reductase (menaquinol 8) (periplasm)
   H+ [periplasm] + Menaquinol 8 [cytosol] + Trimethylamine N-oxide [periplasm] → H2O [periplasm] + Menaquinone 8 [cytosol] + Trimethylamine [periplasm]
   Genes: (torC [ECW_m1106] and torA [ECW_m1107]) or (torZ [ECW_m2048] and torY [ECW_m2049])

44. NADPH Quinone Reductase (Menaquinone-8)
   H+ + Menaquinone 8 + Nicotinamide adenine dinucleotide phosphate - reduced → Menaquinol 8 + Nicotinamide adenine dinucleotide phosphate  (cytosol)
   Genes: mdaB [ECW_m3294]

45. L-Lactate dehydrogenase (menaquinone), EC 1.1.2.3
   L-Lactate + Menaquinone 8 → Menaquinol 8 + Pyruvate  (cytosol)
   Genes: lldD [ECW_m3884]

46. Dimethyl sulfoxide reductase (Demethylmenaquinol 8)
   2-Demethylmenaquinol 8 + Dimethyl sulfoxide → 2-Demethylmenaquinone 8 + Dimethyl sulfide + H2O  (cytosol)
   Genes: dmsA [ECW_m1004] and dmsB [ECW_m1005] and dmsC [ECW_m1006]

47. Glycerol-3-phosphate dehydrogenase (demethylmenaquinone-8), EC 1.1.99.5
   2-Demethylmenaquinone 8 + Glycerol 3-phosphate → 2-Demethylmenaquinol 8 + Dihydroxyacetone phosphate  (cytosol)
   Genes: glpA [ECW_m2435] and glpB [ECW_m2436] and glpC [ECW_m2437]

48. Dimethyl sulfoxide reductase (Demethylmenaquinol 8) (periplasm)
   2-Demethylmenaquinol 8 [cytosol] + Dimethyl sulfoxide [periplasm] → 2-Demethylmenaquinone 8 [cytosol] + Dimethyl sulfide [periplasm] + H2O [periplasm]
   Genes: torZ [ECW_m2048] and torY [ECW_m2049]

49. Hydrogenase (Demethylmenaquinone-8: 2 protons) (periplasm), EC 1.18.99.1
   2-Demethylmenaquinone 8 [cytosol] + Hydrogen [cytosol] + 2 H+ [cytosol] → 2-Demethylmenaquinol 8 [cytosol] + 2 H+ [periplasm]
   Genes: (hyaA [ECW_m1082] and hyaB [ECW_m1083] and hyaC [ECW_m1084]) or (hybC [ECW_m3268] and hybB [ECW_m3269] and hybA [ECW_m3270] and hybO [ECW_m3271])

50. Trimethylamine N-oxide reductase (demethylmenaquinol 8)
   2-Demethylmenaquinol 8 + H+ + Trimethylamine N-oxide → 2-Demethylmenaquinone 8 + H2O + Trimethylamine  (cytosol)
   Genes: dmsA [ECW_m1004] and dmsB [ECW_m1005] and dmsC [ECW_m1006]

51. NADH dehydrogenase (demethylmenaquinone-8 & 3 protons) (periplasm), EC 1.6.5.3
   2-Demethylmenaquinone 8 [cytosol] + 4 H+ [cytosol] + Nicotinamide adenine dinucleotide - reduced [cytosol] → 2-Demethylmenaquinol 8 [cytosol] + 3 H+ [periplasm] + Nicotinamide adenine dinucleotide [cytosol]
   Genes: nuoN [ECW_m2464] and nuoM [ECW_m2465] and nuoL [ECW_m2466] and nuoK [ECW_m2467] and nuoJ [ECW_m2468] and nuoI [ECW_m2469] and nuoH [ECW_m2470] and nuoG [ECW_m2471] and nuoF [ECW_m2472] and nuoE [ECW_m2473] and nuoC [ECW_m2474] and nuoB [ECW_m2475] and nuoA [ECW_m2476]

52. Trimethylamine N-oxide reductase (demethylmenaquinol 8) (periplasm)
   2-Demethylmenaquinol 8 [cytosol] + H+ [periplasm] + Trimethylamine N-oxide [periplasm] → 2-Demethylmenaquinone 8 [cytosol] + H2O [periplasm] + Trimethylamine [periplasm]
   Genes: (torC [ECW_m1106] and torA [ECW_m1107]) or (torZ [ECW_m2048] and torY [ECW_m2049])

53. NADH dehydrogenase (demethylmenaquinone-8 & 0 protons)
   2-Demethylmenaquinone 8 + H+ + Nicotinamide adenine dinucleotide - reduced → 2-Demethylmenaquinol 8 + Nicotinamide adenine dinucleotide  (cytosol)
   Genes: ndh [ECW_m1217]

54. NADPH Quinone Reductase (2-Demethylmenaquinone-8)
   2-Demethylmenaquinone 8 + H+ + Nicotinamide adenine dinucleotide phosphate - reduced → 2-Demethylmenaquinol 8 + Nicotinamide adenine dinucleotide phosphate  (cytosol)
   Genes: mdaB [ECW_m3294]

Subsystem: Oxidative Phosphorylation